Reactions of EC class 2.1.3 outside named pathways (BKMS-react)

1. carbamoyl phosphate + putrescine = phosphate + N-carbamoylputrescine
   enzyme: ornithine carbamoyltransferase (EC 2.1.3.3); putrescine carbamoyltransferase (EC 2.1.3.6)
   note: natural substrates
   ids: KEGG R01399; MetaCyc PUTRESCINE-CARBAMOYLTRANSFERASE-RXN; SABIO-RK 1591; BRENDA BR43952
2. carbamoyl phosphate + a 3-hydroxymethylceph-3-em-4-carboxylate = phosphate + a 3-carbamoyloxymethylcephem
   enzyme: 3-hydroxymethylcephem carbamoyltransferase (EC 2.1.3.7)
   note: natural substrates
   ids: KEGG R04281; MetaCyc 2.1.3.7-RXN; BRENDA BR43953
3. carbamoyl phosphate + L-lysine = phosphate + L-homocitrulline
   enzyme: ornithine carbamoyltransferase (EC 2.1.3.3); lysine carbamoyltransferase (EC 2.1.3.8)
   note: natural substrates
   ids: KEGG R01396; MetaCyc LYSINE-CARBAMOYLTRANSFERASE-RXN; SABIO-RK 1590; BRENDA BR43954
4. carbamoyl phosphate + N2-succinyl-L-ornithine = phosphate + N-succinyl-L-citrulline
   enzyme: N-succinylornithine carbamoyltransferase (EC 2.1.3.11)
   note: natural substrates
   ids: KEGG R08937; MetaCyc RXN-9778; BRENDA BR48964
5. carbamoyl phosphate + (S)-(carbamoylamino)glycine = phosphate + allantoate
   enzyme: ureidoglycine carbamoyltransferase (EC 2.1.3.16)
   note: natural substrates
   ids: MetaCyc RXN-22464; BRENDA BR53354
6. a malonyl-[acyl-carrier protein] + a biotinyl-[protein] = an acetyl-[acyl-carrier protein] + a carboxybiotinyl-[protein]
   enzyme: malonyl-S-ACP:biotin-protein carboxyltransferase (EC 2.1.3.10)
   note: natural substrates, generic, protein
   ids: KEGG R08936; BRENDA BR48963
7. carbamoyl phosphate + L-Orn-Ala-hArg = phosphate + L-Cit-Ala-hArg
   enzyme: ornithine carbamoyltransferase (EC 2.1.3.3)
   note: natural substrates
   ids: BRENDA BS434628
8. carbamoyl phosphate + canaline = O-ureidohomoserine + phosphate
   enzyme: ornithine carbamoyltransferase (EC 2.1.3.3)
   note: natural substrates
   ids: BRENDA BS320104
9. malonyl-CoA + dephospho-CoA = CoA + malonyl-dephospho-CoA
   enzyme: malonyl-S-ACP:biotin-protein carboxyltransferase (EC 2.1.3.10)
   note: natural substrates
   ids: BRENDA BS394911